MIR632 (Homo sapiens): relations recorded in Comparative Toxicogenomics Database

MIR632 is affected by Resveratrol [PMID 22016468]; Silver [PMID 24974767]; decabromodiphenyl ether [PMID 34166751]; progesterone [PMID 22950660].